# Neuropeptide FF/neuropeptide AF receptors
Organism: Homo sapiens
Source: GPCRdb, subfamily

Members (2):
- NPFFR1, NPFFR2